Organism: Homo sapiens
Source: HPMR, functional category of intercellular communication
Parent category: receptor

Members (12):
- KIR2DL1, KIR2DL2, KIR2DL3, KIR2DL4, KIR2DS1, KIR2DS2, KIR2DS3, KIR2DS4, KIR2DS5, KIR3DL1, KIR3DL2, KIR3DS1

Category: natural killer cell inhibitory immune cell